# 3-Methyl-beta-keto-L-tyrosyl-[pcp]
KEGG compound C12464

Properties
- Formula: C10H10NO3SR

Reactions
- R06754 (R06754)
- R06755 (R06755)

Pathways
- Novobiocin biosynthesis
- Biosynthesis of secondary metabolites

Comment
- Type: generic compound in reaction hierarchy
- R = PCP(peptidyl carrier protein)

Cross-references
- PubChem:
